Ebf2 (MGI:MGI:894332)
Organism: Mus musculus
Type: Gene Ontology causal activity model

Annotated activities:
- Ebf2 has DNA binding [direct assay: PMID 9211912]
- Ebf2 has chromatin binding; input Prdm16; occurs in brown adipocyte [direct assay: PMID 23499423]
- Ebf2 has chromatin binding; input Prdm16; occurs in brown preadipocyte [direct assay: PMID 23499423]
- Ebf2 acts causally upstream of or within adipose tissue development (results in development of brown fat) [mutant phenotype: PMID 23499423]
- Ebf2 acts causally upstream of or within positive regulation of chromatin binding (occurs in brown adipocyte) [direct assay: PMID 23499423]
- Ebf2 acts causally upstream of or within brown fat cell differentiation [direct assay: PMID 23499423]
- Ebf2 acts causally upstream of or within cell fate determination (results in determination of brown adipocyte) [direct assay: PMID 23499423]
- Ebf2 acts causally upstream of or within positive regulation of DNA-templated transcription [direct assay: PMID 12139918]
- Ebf2 acts causally upstream of or within positive regulation of transcription by RNA polymerase II (occurs in brown adipocyte; input Prdm16) [genetic interaction: PMID 23499423]
- Ebf2 has protein binding; input Ebf4 [physical interaction: PMID 12139918]